One subsystem of iNRG857_1313, a genome-scale metabolic model of Escherichia coli O83:H1 str. NRG 857C: 2 reactions and 4 genes.

- Penicillin G [extracellular space] <=> Penicillin G [periplasm]. Penicillin transport via outer membrane porin, encoded by NRG857_01310 or NRG857_04245 or NRG857_06915 or NRG857_11240.
- 6 Aminopenicillanic acid [extracellular space] <=> 6 Aminopenicillanic acid [periplasm]. 6 aminopenicillanic acid transport via outer membrane porin, encoded by NRG857_01310 or NRG857_04245 or NRG857_06915 or NRG857_11240.

Subsystem: penicillin breakdown